EC 3.4.16.4: serine-type D-Ala-D-Ala carboxypeptidase

Other names: D-alanyl-D-alanine carboxypeptidase; DD-peptidase; DD-transpeptidase
Class: Hydrolases (EC 3.-.-.-) > Acting on peptide bonds (peptidases) (EC 3.4.-.-) > Serine-type carboxypeptidases (EC 3.4.16.-)
Reaction catalysed:
- Preferential cleavage: (Ac)2-L-Lys-D-Ala-|-D-Ala. Also transpeptidation of peptidyl-alanyl moieties that are N-acyl substituents of D-alanine
Comments:
- A group of bacterial enzymes, membrane-bound.
- Inhibited by beta-lactam antibiotics, which acylate the active site serine in the enzyme.
- Distinct from EC 3.4.17.14.
- Belongs to peptidase families S11, S12 and S13.
Cofactors recorded on its proteins: Zn(2+) (1)
Pathways recorded on its proteins:
- Cell wall biogenesis; peptidoglycan biosynthesis (92)

Swiss-Prot proteins (114 in 67 organisms):
- Acinetobacter baumannii (strain ATCC 19606 / DSM 30007 / JCM 6841 / CCUG 19606 / CIP 70.34 / NBRC 109757 / NCIMB 12457 / NCTC 12156 / 81): mrdA (D0C8Z9)
- Actinomadura sp. (strain R39): dac (P39045)
- Aquifex aeolicus (strain VF5): mrcA (O66874)
- Bacillus subtilis (strain 168): dacA (P08750), dacB (P35150), dacC (P39844), dacF (P38422), pbpA (P54488), pbpB (Q07868), ponA (P39793), pbpC (P42971), pbpD (P40750), pbpF (P38050), pbpG (P70997), pbpH (Q796K8), pbpI (O32032), spoVD (Q03524)
- Buchnera aphidicola subsp. Acyrthosiphon pisum (strain APS) (Acyrthosiphon pisum symbiotic bacterium): ftsI (P57317), mrcB (P57296)
- Buchnera aphidicola subsp. Baizongia pistaciae (strain Bp): ftsI (Q89AQ0), mrcB (Q89AR2)
- Buchnera aphidicola subsp. Schizaphis graminum (strain Sg): ftsI (O85297)
- Caulobacter vibrioides (strain NA1000 / CB15N) (Caulobacter crescentus): ftsI (B8H0A0)
- Chlorokybus atmophyticus (Soil alga): ftsI (A2CI41)
- Clostridium acetobutylicum (strain ATCC 824 / DSM 792 / JCM 1419 / IAM 19013 / LMG 5710 / NBRC 13948 / NRRL B-527 / VKM B-1787 / 2291 / W): pbpA (Q97GR5)
- Clostridium botulinum (strain ATCC 19397 / Type A): pbpA (A7FY32)
- Clostridium botulinum (strain Hall / ATCC 3502 / NCTC 13319 / Type A): pbpA (A5I6G4)
- Clostridium botulinum (strain Langeland / NCTC 10281 / Type F): pbpA (A7GHV1)
- Clostridium novyi (strain NT): pbpA (A0PZT1)
- Clostridium perfringens (strain 13 / Type A): pbpA (Q8XJ01)
- Clostridium perfringens (strain ATCC 13124 / DSM 756 / JCM 1290 / NCIMB 6125 / NCTC 8237 / Type A): pbpA (Q0TNZ8)
- Clostridium perfringens (strain SM101 / Type A): pbpA (Q0SRL7)
- Clostridium tetani (strain Massachusetts / E88): pbpA (Q891X1)
- Dictyostelium discoideum (Social amoeba): pscA (Q86I79)
- Escherichia coli (strain K12): dacA (P0AEB2), dacB (P24228), dacC (P08506), dacD (P33013), ftsI (P0AD68), mrdA (P0AD65), mrcA (P02918), mrcB (P02919), yfeW (P77619)
- Escherichia coli O157:H7: dacA (P0AEB4), ftsI (P0AD69), mrdA (P0AD67), yfeW (Q8XBJ0)
- Escherichia coli O6:H1 (strain CFT073 / ATCC 700928 / UPEC): dacA (P0AEB3), mrdA (P0AD66)
- Geobacillus stearothermophilus (Bacillus stearothermophilus): dacA (Q05523)
- Haemophilus influenzae (strain ATCC 51907 / DSM 11121 / KW20 / Rd): dacA (P44466), dacB (P45161), ftsI (P45059), mrdA (P44469), mrcA (P31776), mrcB (P45345)
- Mesostigma viride (Green alga): ftsI (Q9MUV9)
- Mycobacterium tuberculosis (strain ATCC 25618 / H37Rv): ponA1 (P71707), ponA2 (I6YGX2), pbpA (P9WKD1)
- Mycobacterium tuberculosis (strain CDC 1551 / Oshkosh): pbpA (P9WKD0)
- Mycobacteroides abscessus (strain ATCC 19977 / DSM 44196 / CCUG 20993 / CIP 104536 / JCM 13569 / NCTC 13031 / TMC 1543 / L948) (Mycobacterium abscessus): MAB_3167c (B1MDC3)
- Mycolicibacterium smegmatis (strain ATCC 700084 / mc(2)155) (Mycobacterium smegmatis): ponA1 (A0R7G2), ponA2 (A0R5I3), ponA3 (A0R0H1), pbpA (A0QNG3)
- Neisseria cinerea: mrcA (O86088)
- Neisseria flavescens: penA (P16873), mrcA (O87626)
- Neisseria gonorrhoeae: penA (P08149), mrcA (O05131)
- Neisseria gonorrhoeae (strain ATCC 700825 / FA 1090): mrcA (Q5FAC7)
- Neisseria lactamica: mrcA (O87579)
- Neisseria meningitidis serogroup A / serotype 4A (strain DSM 15465 / Z2491): penA (P0A0U8), mrcA (P0A0Z5)
- Neisseria meningitidis serogroup B (strain ATCC BAA-335 / MC58): penA (P0A0U9), mrcA (P0A0Z6)
- Nephroselmis olivacea (Green alga): ftsI (Q9TL36)
- Pseudomonas aeruginosa (strain ATCC 15692 / DSM 22644 / CIP 104116 / JCM 14847 / LMG 12228 / 1C / PRS 101 / PAO1): pbpC (Q9I1K1), ftsI (G3XD46), mrcA (Q07806)
- Rickettsia bellii (strain RML369-C): mrcA (Q1RKC5)
- Rickettsia conorii (strain ATCC VR-613 / Malish 7): mrcA (Q92G78)
- Rickettsia felis (strain ATCC VR-1525 / URRWXCal2) (Rickettsia azadi): mrcA (Q4UK08)
- Rickettsia prowazekii (strain Madrid E): mrcA (Q9ZCE9)
- Rickettsia typhi (strain ATCC VR-144 / Wilmington): mrcA (Q68VU2)
- Salmonella agona (strain SL483): yfeW (B5F0K5)
- Salmonella choleraesuis (strain SC-B67): yfeW (Q57LN2)
- Salmonella dublin (strain CT_02021853): yfeW (B5FQG8)
- Salmonella enteritidis PT4 (strain P125109): yfeW (B5R4I5)
- Salmonella gallinarum (strain 287/91 / NCTC 13346): yfeW (B5RCU8)
- Salmonella heidelberg (strain SL476): yfeW (B4TD53)
- Salmonella newport (strain SL254): yfeW (B4T0K5)
- Salmonella paratyphi A (strain AKU_12601): yfeW (B5BB26)
- Salmonella paratyphi A (strain ATCC 9150 / SARB42): yfeW (Q5PCQ2)
- Salmonella paratyphi B (strain ATCC BAA-1250 / SPB7): yfeW (A9N307)
- Salmonella paratyphi C (strain RKS4594): yfeW (C0PZ64)
- Salmonella schwarzengrund (strain CVM19633): yfeW (B4TR50)
- Salmonella typhi: yfeW (Q8Z4S7)
- Salmonella typhimurium (strain LT2 / SGSC1412 / ATCC 700720): dacD (P37604), mrdA (P0CL14), yfeW (Q8ZN80)
- Salmonella typhimurium (strain SL1344): mrdA (E1WGF1)
- Streptococcus oralis: ponA (Q00573)
- Streptococcus pneumoniae (strain ATCC BAA-255 / R6): pbp2a (Q8DNB6), pbpA (Q8DR59)
- Streptococcus pneumoniae serotype 2 (strain D39 / NCTC 7466): pbp2a (A0A0H2ZMF9)
- Streptococcus pneumoniae serotype 4 (strain ATCC BAA-334 / TIGR4): ponA (Q04707)
- Streptomyces sp. (strain K15): P39042
- Streptomyces sp. (strain R61): P15555
- Vibrio cholerae serotype O1 (strain ATCC 39315 / El Tor Inaba N16961): mrcA (Q9KNU5), mrcB (Q9KUC0)
- Xylella fastidiosa (strain 9a5c): mrcA (Q9PGD4)
- Xylella fastidiosa (strain Temecula1 / ATCC 700964): mrcA (Q87AW7)
